Receptor: NR2F2
Organism: Homo sapiens
Protein name: COUP transcription factor 2

Ligands in cell-cell communication lists:
1. 11-cis-Retinol: listed by MEBOCOST; metabolite nuclear receptor
2. 17-Epiestriol: listed by MetaLinksDB; metabolite binding; score 393
3. 17-Hydroxyprogesterone: listed by MetaLinksDB; metabolite binding; score 443
4. 17a-Ethynylestradiol: listed by MetaLinksDB; metabolite binding; score 230
5. 5b-Dihydrotestosterone: listed by MetaLinksDB; metabolite binding; score 212
6. 9-cis-Retinoic acid: listed by MetaLinksDB; metabolite binding; score 393
7. Aldosterone: listed by MetaLinksDB; metabolite binding; score 464
8. Androstanedione: listed by MetaLinksDB; metabolite binding; score 290
9. Androstenedione: listed by MetaLinksDB; metabolite binding; score 284
10. Androstenol: listed by MetaLinksDB; metabolite binding; score 438
11. Bexarotene: listed by MetaLinksDB; metabolite binding; score 274
12. Budesonide: listed by MetaLinksDB; metabolite binding; score 322
13. Calcitriol: listed by MetaLinksDB; metabolite binding; score 518
14. Cholic acid: listed by MetaLinksDB; metabolite binding; score 388
15. Crustecdysone: listed by MetaLinksDB; metabolite binding; score 334
16. Danazol: listed by MetaLinksDB; metabolite binding; score 347
17. Desoximetasone: listed by MetaLinksDB; metabolite binding; score 389
18. Dexamethasone: listed by MetaLinksDB; metabolite binding; score 300
19. Dihydrotestosterone: listed by MetaLinksDB; metabolite binding; score 488
20. Epitestosterone: listed by MetaLinksDB; metabolite binding; score 291
21. Estradiol: listed by MetaLinksDB; metabolite binding; score 472
22. Ethynodiol Diacetate: listed by MetaLinksDB; metabolite binding; score 351
23. Flunisolide: listed by MetaLinksDB; metabolite binding; score 294
24. Fluocinonide: listed by MetaLinksDB; metabolite binding; score 437
25. Fluorometholone: listed by MetaLinksDB; metabolite binding; score 249
26. Flurandrenolide: listed by MetaLinksDB; metabolite binding; score 346
27. Fluticasone propionate: listed by MetaLinksDB; metabolite binding; score 385
28. Isoursodeoxycholic acid: listed by MetaLinksDB; metabolite binding; score 393
29. Liothyronine: listed by MetaLinksDB; metabolite binding; score 335
30. Lithocholic acid: listed by MetaLinksDB; metabolite binding; score 518
31. Methyltestosterone: listed by MetaLinksDB; metabolite binding; score 352
32. Mifepristone: listed by MetaLinksDB; metabolite binding; score 509
33. Nandrolone: listed by MetaLinksDB; metabolite binding; score 363
34. Norethindrone: listed by MetaLinksDB; metabolite binding; score 446
35. Oleic acid: listed by MetaLinksDB; metabolite binding; score 388
36. PA(16:0/16:0): listed by MetaLinksDB; metabolite binding; score 484
37. Prednisolone: listed by MetaLinksDB; metabolite binding; score 306
38. Progesterone: listed by MetaLinksDB; metabolite binding; score 582
39. Spironolactone: listed by MetaLinksDB; metabolite binding; score 297
40. Stanozolol: listed by MetaLinksDB; metabolite binding; score 301
41. Testosterone: listed by MetaLinksDB; metabolite binding; score 369
42. Testosterone Propionate: listed by MetaLinksDB; metabolite binding; score 310
43. all-trans-Retinoic acid: listed by MetaLinksDB; metabolite binding; score 926; metabolite activation